EC 1.14.15.17: pheophorbide a oxygenase (BRENDA)
Synonyms: accelerated cell death 1, ACD1, AtPaO, chloroplast pheophorbide a oxygenase PaO1, chloroplast pheophorbide a oxygenase PaO2, CitPaO, lethal leaf spot protein LLS1, lethal leaf-spot 1 homolog, Lls1, PAO, pheide a monooxygenase, pheide a oxygenase, pheophorbide a oxygenase
KEGG pathways: Biosynthesis of secondary metabolites; Porphyrin metabolism
MetaCyc pathways: chlorophyll a degradation I; chlorophyll a degradation II

Hörtensteiner, S. Chlorophyll degradation during senescence (2006), Annu. Rev. Plant Biol., 57, 55-77.
Organisms: Arabidopsis thaliana
Protein: PAO (Q9FYC2)
Cofactors: Ferredoxin (enzyme requires ferredoxin as the source of electrons)
Metals and ions: Fe (enzyme contains a Rieske-type iron-sulfur cluster)
Localisation: chloroplast; gerontoplast (envelope membrane)
Source tissue: flower; leaf (PAO mRNA and PAO proteins are present at low levels in presenescent leaves, but are highly enriched during senescence. PAO is upregulated rapidly upon wounding); silique
Cloning: expression in Escherichia coli
Names used: accelerated cell death 1; AtPaO; lethal leaf-spot 1 homolog; Lls1; PAO; pheide a monooxygenase; pheide a oxygenase

Hörtensteiner, S.; Wüthrich, K.L.; Matile, P.; Ongania, K.H.; Kräutler, B. The key step in chlorophyll breakdown in higher plants. Cleavage of pheophorbide a macrocycle by a monooxygenase (1998), J. Biol. Chem., 273, 15335-15339.
Organisms: Brassica napus
Protein: L. cv. Lirajet
Natural substrates and products: key step in chlorophyll breakdown
Substrates and products: pheophorbide a + NADPH + H+ + O2 -> red chlorophyll catabolite + NADP+
Source tissue: seedling
Purification: partial

Pruzinska, A.; Anders, I.; Aubry, S.; Schenk, N.; Tapernoux-Lüthi, E.; Müller, T.; Kräutler, B.; Hörtensteiner, S. In vivo participation of red chlorophyll catabolite reductase in chlorophyll breakdown (2007), Plant Cell, 19, 369-387.
Organisms: Arabidopsis thaliana
Natural substrates and products: rred chlorophyll catabolite reductase together with pheophorbide a oxygenase is required for the detoxification of chlorophyll catabolites

Tanaka, R.; Hirashima, M.; Satoh, S.; Tanaka, A. The Arabidopsis-accelerated cell death gene ACD1 is involved in oxygenation of pheophorbide a: inhibition of the pheophorbide a oxygenase activity does not lead to the "stay-green" phenotype in Arabidopsis (2003), Plant Cell Physiol., 44, 1266-1274.
Organisms: Arabidopsis thaliana
Protein: Columbia ecotype
Natural substrates and products: ACD1 is involved in PaO activity, and its inhibition led to photooxidative destruction of the cell
Source tissue: leaf

Rodoni, S.; Mühlecker, W.; Anderl, M.; Kräutler, B.; Moser, D.; Thomas, H.; Matile, P.; Hörtensteiner, S. Chlorophyll breakdown in senescent chloroplasts (cleavage of pheophorbide a in two enzymic steps) (1997), Plant Physiol., 115, 669-676.
Organisms: Brassica napus
Protein: L. cv Arabella
Substrates and products: pheophorbide a + NADPH + H+ + O2 -> red chlorophyll catabolite + NADP+
Localisation: membrane
Purification: partial

Chung, D.W.; Pruzinska, A.; Hörtensteiner, S.; Ort, D.R. The role of pheophorbide a oxygenase expression and activity in the canola green seed problem (2006), Plant Physiol., 142, 88-97.
Organisms: Brassica napus
Protein: Q0ZKW3, Q0ZKW4 (Q0ZKW3: L. cv Westar; Q0ZKW4: L. cv Westar)
Source tissue: leaf (BnPaO1 is identified in senescing canola leaves); leaf (BnPaO2 is identified in senescing canola leaves); seed (BnPaO1 is identified during early seed development. Increase in PaO activity during seed maturation corresponds to a decrease in the phosphorylation of the PaO enzyme); seed (BnPaO2 is identified during early seed development and in maturing, degreening seeds. Increase in PaO activity during seed maturation corresponds to a decrease in the phosphorylation of the PaO enzyme)
Post-translational modification: phosphoprotein (phosphorylation is a posttranslational control mechanism)
Names used: chloroplast pheophorbide a oxygenase PaO1; chloroplast pheophorbide a oxygenase PaO2

Pruzinska, A.; Tanner, G.; Anders, I.; Roca, M.; Hortensteiner, S. Chlorophyll breakdown: pheophorbide a oxygenase is a Rieske-type iron-sulfur protein, encoded by the accelerated cell death 1 gene (2003), Proc. Natl. Acad. Sci. USA, 100, 15259-15264.
Organisms: Arabidopsis thaliana
Protein: PAO (Q9FYC2) (PAO (Q9FYC2): gene PaO)
Natural substrates and products: PaO expression is correlated positively with senescence. The in vivo function of PaO is the degradation of pheide a during senescence; pheophorbide a + 2 reduced ferredoxin [iron-sulfur] cluster + 2 H+ + O2 -> red chlorophyll catabolite + 2 oxidized ferredoxin [iron-sulfur] cluster
Cofactors: Ferredoxin; NADPH
Metals and ions: Fe (Rieske-type iron-sulfur cluster-containing protein); Iron-sulfur cluster (AtPaO is a Rieske-type ironsulfur cluster-containing enzyme)
KM: Michaelis-Menten kinetics; 0.006 mM for pheophorbide a (pH 7.0, 24°C, recombinant enzyme)
Function: evolution (AtPaO is a Rieske-type ironsulfur cluster-containing enzyme that is identical to Arabidopsis accelerated cell death 1 and homologous to lethal leaf spot 1 (LLS1) of maize); metabolism (enzyme PaO seems to be a key regulator of chlorophyll catabolism); physiological function (chlorophyll breakdown during senescence is an integral part of plant development and leads to the accumulation of colorless catabolites. The loss of green pigment is due to an oxygenolytic opening of the porphyrin macrocycle of pheophorbide (pheide) a followed by a reduction to yield a fluorescent chlorophyll catabolite. This step is comprised of the interaction of two enzymes, pheide a oxygenase (PaO) and red chl catabolite reductase. Senescence-related activity of PaO)
Localisation: chloroplast envelope (PaO is localized in the chloroplast inner envelope); gerontoplast (the enzyme contains a chloroplast transit peptide)
Source tissue: leaf; PaO activity is found only during senescence
pH optimum: 7 (assay at)
Temperature optimum: 24 °C (assay at)
Cloning: expression in Escherichia coli; gene PaO, functional recombinant expression in Escherichia coli strain C43
Names used: ACD1; AtPaO; PAO; pheophorbide a oxygenase

Jiang, H.; Li, M.; Liang, N.; Yan, H.; Wei, Y.; Xu, X.; Liu, J.; Xu, Z.; Chen, F.; Wu, G. Molecular cloning and function analysis of the stay green gene in rice (2007), Plant J., 52, 197-209.
Organisms: Oryza sativa
Protein: cv. Huazhiwu
Source tissue: leaf (constitutively expressed, upregulated by dark-induced senescence in rice leaves. Senescence-induced expression is enhanced by abscisic acid, but inhibited by cytokinin)

Aubry, S.; Mani, J.; Hortensteiner, S. Stay-green protein, defective in Mendels green cotyledon mutant, acts independent and upstream of pheophorbide a oxygenase in the chlorophyll catabolic pathway (2008), Plant Mol. Biol., 67, 243-256.
Organisms: Pisum sativum, Pisum sativum JI2775
Protein: JI2775 [Pisum sativum, Pisum sativum JI2775]
Natural substrates and products: SGR absence in JI2775 does not influence the PAO pathway [Pisum sativum, Pisum sativum JI2775]
Source tissue: leaf [Pisum sativum]
Names used: PAO [Pisum sativum]

Ren, G.; An, K.; Liao, Y.; Zhou, X.; Cao, Y.; Zhao, H.; Ge, X.; Kuai, B. Identification of a novel chloroplast protein AtNYE1 regulating chlorophyll degradation during leaf senescence in Arabidopsis (2007), Plant Physiol., 144, 1429-1441.
Organisms: Arabidopsis thaliana
Protein: significant reduction in pheophorbide a oxygenase activity is detected in nonyellowing mutant nye1-1
Natural substrates and products: significant reduction in pheophorbide a oxygenase activity is detected in nonyellowing mutant nye1-1. NYE1 plays an important regulatory role in chlorophyll degradation during senescence by modulating pheophorbide a oxygenase activity

Bartsch, S.; Monnet, J.; Selbach, K.; Quigley, F.; Gray, J.; von Wettstein, D.; Reinbothe, S.; Reinbothe, C. Three thioredoxin targets in the inner envelope membrane of chloroplasts function in protein import and chlorophyll metabolism (2008), Proc. Natl. Acad. Sci. USA, 105, 4933-4938.
Organisms: Hordeum vulgare
Protein: L. Carina
Localisation: chloroplast (inner plastid envelope membrane)
Names used: lethal leaf spot protein LLS1

Yang, X.; Pang, X.; Xu, L.; Fang, R.; Huang, X.; Guan, P.; Lu, W.; Zhang, Z. Accumulation of soluble sugars in peel at high temperature leads to stay-green ripe banana fruit (2009), J. Exp. Bot., 60, 4051-4062.
Organisms: Musa acuminata
Protein: cv. Carvendish, from ercial banana orchard at the Pearl River Delta Plain, south-eastern China
Natural substrates and products: the enzyme is involved in the mechanism of banana fruit peel staying green after riping, detailed overview. The stay-green ripe bananas exhibit a similar phenotype to type C stay-green mutants
Activators (+): accumulation of sugars in the peel is a major factor regulating chlorophyll degradation
Function: metabolism (the enzyme is important in the chlorophyll degradation pathway during leaf senescence. The porphyrin macrocycle of pheophorbide is oxygenolytically cleaved by the joint action of pheophorbide, the pheophorbide a oxygenase, PaO, and the red chlorophyll catabolite reductase, RCCR, overview)
Expression: down-regulated (enzyme expression is reduced during the fruit ripening at 30°C, when compared with 20°C, chlorophyll degradation is repressed at 30°C at various steps along the Chl catabolic pathway)
Source tissue: fruit
Temperature optimum: 20 °C
Temperature range: active in vivo at 20°C, inactivate at 30°C
Names used: PAO

Hirashima, M.; Tanaka, R.; Tanaka, A. Light-independent cell death induced by accumulation of pheophorbide a in Arabidopsis thaliana (2009), Plant Cell Physiol., 50, 719-729.
Organisms: Arabidopsis thaliana
Protein: PAO (Q9FYC2)
Natural substrates and products: the enzyme is involved in breakdown of pheophorbide a in chlorophyll degradation, involvement of pheophorbide a in the signaling pathway for programmed cell death, overview
Function: malfunction (enzyme inhibition or downregulation leads to accumulation of pheophorbide a, a key intermediate of chlorophyll catabolism, which causes cell death in complete darkness in a transgenic Arabidopsis plant, As-ACD1. When senescence is induced by a continuous dark period, leaves of As-ACD1 plants become dehydrated, phenotype, overview)
Expression: down-regulated (Expression of mRNA for pheophorbide a oxygenase is suppressed by expression of Acd1 antisense RNA)
Source tissue: leaf
Variants: pheophorbide a, a key intermediate of chlorophyll catabolism, causes cell death in complete darkness in a transgenic Arabidopsis plant, As-ACD1. Expression of mRNA for pheophorbide a oxygenase is suppressed by expression of Acd1 antisense RNA. As-ACD1 accumulates an excessive amount of pheophorbide a when chlorophyll breakdown occurs. When senescence is induced by a continuous dark period, leaves of As-ACD1 plants become dehydrated, phenotype, overview

Gomez-Lobato, M.; Civello, P.; Marti­nez, G. Effects of ethylene, cytokinin and physical treatments on BoPaO gene expression of harvested broccoli (2012), J. Sci. Food Agric., 92, 151-158.
Organisms: Brassica oleracea
Function: physiological function (a close correlation between chlorophyll degradation and enzyme expression exists during broccoli senescence)
Names used: PAO

Ma, N.; Ma, X.; Li, A.; Cao, X.; Kong, L. Cloning and expression analysis of wheat pheophorbide a oxygenase gene TaPaO (2012), Plant Mol. Biol. Rep., 30, 1237-1245.
Organisms: Triticum aestivum
Cofactors: iron-sulfur centre (encoded protein contains the typical Rieske 2Fe-2S and mononuclear iron-binding domains as well as the C-terminus CxxC motif)
Expression: expression is not induced by salicylic acid and gibberellic acid or after infection with Puccinia striiformis f. sp. tritici; up-regulated (expression is upregulated by abscisic acid and methyl jasmonate and can be induced by wounding, low temperature, and high salinity)
Source tissue: leaf (highest expression); root; stem
Subunits: x * 58300, calculated
Molecular weight: 58300 Da (x * 58300, calculated)
pI: 5.2 (calculated)

Xie, Q.; Liang, Y.; Zhang, J.; Zheng, H.; Dong, G.; Qian, Q.; Zuo, J. Involvement of a putative bipartite transit peptide in targeting rice pheophorbide a oxygenase into chloroplasts for chlorophyll degradation during leaf senescence (2016), J. Genet. Genomics, 43, 145-154.
Organisms: Oryza sativa Japonica Group, Oryza sativa Japonica Group Nipponbare
Protein: PAO (Q10RT5) (nuclear gene EAS1, i.e. early senescence 1) [Oryza sativa Japonica Group, Oryza sativa Japonica Group Nipponbare]
Natural substrates and products: PaO is a Fe-dependent monooxygenase that oxygenolytically opens the porphyrin macrocycle of pheophorbide a and converts pheophorbide a to red chlorophyll catabolite (RCC) [Oryza sativa Japonica Group, Oryza sativa Japonica Group Nipponbare]; pheophorbide a + 2 reduced ferredoxin [iron-sulfur] cluster + 2 H+ + O2 -> red chlorophyll catabolite + 2 oxidized ferredoxin [iron-sulfur] cluster [Oryza sativa Japonica Group, Oryza sativa Japonica Group Nipponbare]
Cofactors: Ferredoxin [Oryza sativa Japonica Group]
Metals and ions: [2Fe-2S] cluster (Rieske domain with a [2Fe-2S] cluster at its N-terminal region that accepts electrons from a reductase, and a functional PaO domain at the carboxyl-terminal region) [Oryza sativa Japonica Group]
Function: evolution (PaO is an evolutionarily conserved protein, and EAS1 is 68% identical to the Arabidopsis ACCERLERATED CELL DEATH (ACD1) protein) [Oryza sativa Japonica Group]; malfunction (during the early growth stage (at the 3th leaf stage), eas1 mutants do not show detectable differences compared to wild-type plants. At the heading stage, old leaves of eas1 mutants turn yellowish or brownish, when wild-type plants are still healthy and green. Small chlorotic lesions are first observed near the tip, and then spread down to the entire leaves of eas1 mutants. At the grain filling stage, the leaf senescence phenotype of eas1 is more apparent compared to wild-type, as most eas1 mutant leaves, culms and sheaths turned to dark brown. In addition to the leaf senescence phenotype, the mature eas1 mutant plants also exhibit apparent developmental defects, such as semi-dwarfism, reduced tiller number and partial-filling) [Oryza sativa Japonica Group]; physiological function (gene EAS1 encodes a PaO enzyme containing a putative bipartite chloroplast-targeting peptide, both of which are genetically important for the function of EAS1 during plant growth and development. Pheophorbide a oxygenase (PaO) is a key enzyme for chlorophyll breakdown and involved in chlorophyll degradation during leaf senescence) [Oryza sativa Japonica Group]
Localisation: chloroplast membrane (integral enzyme, the enzyme contains two putative transit peptides at its N-terminus, which are essential for its functionality, suggesting that targeting of the enzyme to the chloroplast is likely mediated by a putative bipartite transit peptide. Once the precursors of luminal proteins reach the stroma, the first transit peptide for the chloroplast envelop is cleaved off by the stroma processing proteases, and then the intermediate precursor lacking the first transit peptide is translocated into the thylakoid lumen through the second transit peptide) [Oryza sativa Japonica Group]
Source tissue: leaf [Oryza sativa Japonica Group]; enzyme expression analysis in different tissues of rice [Oryza sativa Japonica Group]
Variants: screening and genotyping for gene eas1 mutants showing an early senescence phenotype, overview. The eas1 mutant is defective in Chl breakdown, which may cause the accumulation of Chl intermediates, leading to the cell death phenotype in light conditions [Oryza sativa Japonica Group]
Cloning: gene EAS1, DNA and amino acid sequence determination and analysis, phylogenetic analysis, quantitative RT-PCR analysis of EAS1 gene expression in different tissues of rice. Only a short version of EAS1 lacking the first putative transit peptide, but not the full-length EAS1, is capable of rescuing the Arabidopsis acd1 mutant phenotype [Oryza sativa Japonica Group]
Names used: PAO [Oryza sativa Japonica Group]; pheophorbide a oxygenase [Oryza sativa Japonica Group]

Hoertensteiner, S. Update on the biochemistry of chlorophyll breakdown (2013), Plant Mol. Biol., 82, 505-517.
Organisms: Arabidopsis thaliana, Cercidiphyllum japonicum, Musa cavendishii, Oryza sativa, Zea mays
Protein: PAO is identical to ACCELERATED CELL DEATH (ACD) 1 and the ortholog of LETHAL LEAF SPOT 1 [Zea mays]
Natural substrates and products: pheophorbide a + 2 reduced ferredoxin [iron-sulfur] cluster + 2 H+ + O2 -> red chlorophyll catabolite + 2 oxidized ferredoxin [iron-sulfur] cluster (enzyme PAO is a Rieske-type monooxygenase) [Zea mays, Arabidopsis thaliana, Oryza sativa, Musa cavendishii, Cercidiphyllum japonicum]
Substrates and products: substrate specificity of PAO for pheophorbide (Pheide) a [Zea mays, Arabidopsis thaliana, Oryza sativa, Musa cavendishii, Cercidiphyllum japonicum]; pheophorbide a + 2 reduced ferredoxin [iron-sulfur] cluster + 2 H+ + O2 -> red chlorophyll catabolite + 2 oxidized ferredoxin [iron-sulfur] cluster [Zea mays, Arabidopsis thaliana, Oryza sativa, Musa cavendishii, Cercidiphyllum japonicum]
Cofactors: Ferredoxin [Zea mays, Arabidopsis thaliana, Oryza sativa, Musa cavendishii, Cercidiphyllum japonicum]; the enzyme contains an additional mononuclear iron center that is responsible for the activation of molecular oxygen. Electrons required to supply the iron-redox cycle of PAO are provided by reduced ferredoxin [Zea mays, Arabidopsis thaliana, Oryza sativa, Musa cavendishii, Cercidiphyllum japonicum]
Metals and ions: Fe2+ (in iron-sulfur clusters, the enzyme contains an additional mononuclear iron center that is responsible for the activation of molecular oxygen. Electrons required to supply the iron-redox cycle of PAO are provided by reduced ferredoxin) [Zea mays, Arabidopsis thaliana, Oryza sativa, Musa cavendishii, Cercidiphyllum japonicum]; Iron-sulfur cluster [Zea mays, Arabidopsis thaliana, Oryza sativa, Musa cavendishii, Cercidiphyllum japonicum]
Function: malfunction (the absence of PAO in mutants or antisense lines from different plant species results in premature cell death. Phototoxicity of Pheide a is considered to trigger the observed cell death phenotype in a light-dependent manner) [Zea mays]; metabolism (in land plants, chlorophyll is broken down to colorless linear tetrapyrroles in a highly conserved multistep pathway. The pathway is termed the PAO pathway, because the opening of the chlorine macrocycle present in chlorophyll catalyzed by pheophorbide a oxygenase (PAO), the key enzyme of the pathway. The PAO pathway is active during leaf senescence and in ripening fruits. Chlorophyll breakdown does not only occur during leaf senescence and fruit ripening, but also at steady state, during post-harvest and in response to biotic and abiotic stresses, chlorophyll is turned over or degraded, at least to some extent) [Arabidopsis thaliana]; metabolism (in land plants, chlorophyll is broken down to colorless linear tetrapyrroles in a highly conserved multistep pathway. The pathway is termed the PAO pathway, because the opening of the chlorophyllide macrocycle present in chlorophyll catalyzed by pheophorbide a oxygenase (PAO), the key enzyme of the pathway. The PAO pathway is active during leaf senescence and in ripening fruits. Chlorophyll breakdown does not only occur during leaf senescence and fruit ripening, but also at steady state, during post-harvest and in response to biotic and abiotic stresses, chlorophyll is turned over or degraded, at least to some extent) [Zea mays, Oryza sativa, Musa cavendishii, Cercidiphyllum japonicum]; catabolites such as hypermodified FCCs and urobilinogenoidic chlorophyll catabolites point to divergent paths of the PAO pathway that might exist in some plant species [Zea mays, Arabidopsis thaliana, Oryza sativa, Musa cavendishii, Cercidiphyllum japonicum]; physiological function (physical interaction between pheophorbide a oxygenase, PAO, and red chlorophyll catabolite reductase, RCCR, required for activity, and interaction with stay-green proteins) [Zea mays, Oryza sativa, Musa cavendishii, Cercidiphyllum japonicum]; physiological function (physical interaction between pheophorbide a oxygenase, PAO, and red chlorophyll catabolite reductase, RCCR, required for activity, and interaction with stay-green proteins, the latter is required for PaO-RCCR interaction. PaO enzyme expression is highly regulated) [Arabidopsis thaliana]
Localisation: chloroplast [Zea mays, Arabidopsis thaliana, Oryza sativa, Musa cavendishii, Cercidiphyllum japonicum]; chloroplast envelope [Zea mays, Arabidopsis thaliana, Oryza sativa, Musa cavendishii, Cercidiphyllum japonicum]; gerontoplast [Zea mays, Arabidopsis thaliana, Oryza sativa, Musa cavendishii, Cercidiphyllum japonicum]; protoplast [Arabidopsis thaliana]
Source tissue: fruit (ripening) [Zea mays, Arabidopsis thaliana, Oryza sativa, Musa cavendishii, Cercidiphyllum japonicum]; fruit peel [Musa cavendishii]; leaf (senescent) [Zea mays, Arabidopsis thaliana, Oryza sativa, Musa cavendishii, Cercidiphyllum japonicum]
Names used: PAO [Zea mays, Arabidopsis thaliana, Oryza sativa, Musa cavendishii, Cercidiphyllum japonicum]; pheophorbide a oxygenase [Zea mays, Arabidopsis thaliana, Oryza sativa, Musa cavendishii, Cercidiphyllum japonicum]

Peng, G.; Xie, X.; Jiang, Q.; Song, S.; Xu, C. Chlorophyll a/b binding protein plays a key role in natural and ethylene-induced degreening of Ponkan (Citrus reticulata Blanco) (2013), Sci. Hortic., 160, 37-43.
Organisms: Citrus reticulata, Citrus reticulata Blanco
Protein: cv. Ponkan, collected from a commercial orchard in Quzhou, Zhejiang (China)., gene CitPaO [Citrus reticulata, Citrus reticulata Blanco]
Function: metabolism (chlorophyll metabolism and proteins (enzymes) involved, including pheophorbide a oxygenase, overview) [Citrus reticulata]
Expression: expression of gene CitPaO is not affected by ethylene treatment, while ethylene increases the xpression of several other enzymes of the chlorophyll degradation pathway, overview [Citrus reticulata]
Source tissue: fruit peel [Citrus reticulata]
Cloning: gene CitPaO, expression analysis by quantitive real-time PCR [Citrus reticulata]
Names used: CitPaO [Citrus reticulata]; pheophorbide a oxygenase [Citrus reticulata]

Das, A.; Christ, B.; Hörtensteiner, S. Characterization of the pheophorbide a oxygenase/phyllobilin pathway of chlorophyll breakdown in grasses (2018), Planta, 248, 875-892.
Organisms: Hordeum vulgare subsp. vulgare, Lolium perenne, Oryza sativa Japonica Group, Sorghum bicolor, Triticum aestivum
Protein: A0A287Q787 (var. Golden Promise and Baraka) [Hordeum vulgare subsp. vulgare]; A0A1Q1NIA3 (var. Ceres) [Lolium perenne]; PAO (Q0DV66) (var. Nipponbare) [Oryza sativa Japonica Group]; var. E-Tian [Sorghum bicolor]; A0A096ZND3 (var. Chinese Spring, Chancellor, Kanzler and Bobwhite) [Triticum aestivum]
Function: physiological function (chlorophyll is degraded via the so-called pheophorbide a oxygenase (PAO)/phyllobilin pathway to a species-specific set of phyllobilins, linear tetrapyrrolic products of chlorophyll breakdown. Despite the presence and activity of the PAO/phyllobilin pathway in barley (and other cereals), phyllobilins do not accumulate stoichiometrically, implying possible degradation of chlorophyll beyond the phyllobilin level) [Hordeum vulgare subsp. vulgare, Triticum aestivum, Lolium perenne, Oryza sativa Japonica Group, Sorghum bicolor]
Localisation: chloroplast [Oryza sativa Japonica Group]